Relations of Saccharomyces cerevisiae L-cysteinylglycine in KEGG, through Pathway Commons
Pathway Commons derived these pairs by rule from the database's reactions. Any PMIDs belong to those reactions, and may not test the pair.

L-cysteinylglycine is produced from L-alpha-amino acid.